LCY1 (Lycopene beta cyclase, chloroplastic/chromoplastic, Q43415), Capsicum annuum

Lipid metabolism enzyme curated in SwissLipids (SLP:000001511). Curated reactions: 2.

- lycopene => gamma-carotene [RHEA:32220]
- gamma-carotene => all-trans-beta-carotene [RHEA:32240]